Organism: Mus musculus

Receptors in cell-cell communication lists:
- Dlg4 (MAGUK scaffold protein DLG4): listed by NicheNet v1; predicted

Ligand: Cdh23
Protein name: Cadherin-23